MNXR119709: aspyridone A synthetase

Reaction: diphosphate (MNXM11) + preaspyridone A (MNXM147604) + 2 H(+) (MNXM1) + AMP (MNXM728294) + a soluble [acyl-carrier protein] (MNXM740695) = a 4,6-dimethyl-3-oxooctanoyl-[acp] (MNXM147809) + ATP (MNXM3) + L-tyrosine (MNXM76)
Mass and charge balanced.
Compounds:
- diphosphate (MNXM11; chebi:33019), HO7P2, charge -3, SMILES [H]OP(=O)([O-])OP(=O)([O-])[O-]
- preaspyridone A (MNXM147604; metacycM:CPD-17150), C19H24NO4, charge -1, SMILES CCC(C)C[C@H](C)C(=O)C1=C([O-])C(CC2=CC=C(O)C=C2)NC1=O
- H(+) (MNXM1; mnx:PROTON), H, charge 1, SMILES [H+]
- AMP (MNXM728294; chebi:456215), C10H12N5O7P, charge -2, SMILES NC1=NC=NC2=C1N=CN2[C@@H]1O[C@H](COP(=O)([O-])[O-])[C@@H](O)[C@H]1O
- a soluble [acyl-carrier protein] (MNXM740695; metacycM:ACP), C14H25N3O8PS*2, charge -1, SMILES [*]N[C@@H](COP(=O)([O-])OCC(C)(C)[C@@H](O)C(=O)NCCC(=O)NCCS)C([*])=O
- a 4,6-dimethyl-3-oxooctanoyl-[acp] (MNXM147809; metacycM:CPD-17151), C24H41N3O10PS*2, charge -1, SMILES [*]N[C@@H](COP(=O)([O-])OCC(C)(C)[C@@H](O)C(=O)NCCC(=O)NCCSC(=O)CC(=O)C(C)CC(C)CC)C([*])=O
- ATP (MNXM3; chebi:30616), C10H12N5O13P3, charge -4, SMILES NC1=NC=NC2=C1N=CN2[C@@H]1O[C@H](COP(=O)([O-])OP(=O)([O-])OP(=O)([O-])[O-])[C@@H](O)[C@H]1O
- L-tyrosine (MNXM76; chebi:58315), C9H11NO3, charge 0, SMILES [NH3+][C@@H](CC1=CC=C(O)C=C1)C(=O)[O-]
EC numbers: 6.3.2

The same reaction in each source database:
- MetaCyc RXN-15918 (aspyridone A synthetase): a 4,6-dimethyl-3-oxooctanoyl-[acp] + L-tyrosine + ATP => preaspyridone A + AMP + diphosphate + a soluble [acyl-carrier protein] + 2 H+
